Caption: Enzymatic pathway depicting synthesis of limonene and carvone in seeds of Anethum graveolens
Paper: Anethum graveolens: An Indian traditional medicinal herb and spice. S. Jana, et al. Pharmacogn Rev. 2010 Jul-Dec;4(8):179-184. PMC3249919, F2
Pathway figure: Enzymatic pathway depicting synthesis of limonene and carvone in seeds of Anethum graveolens
